Pathway: diglucosyl-diacylglycerol biosynthesis
Organism: Staphylococcus aureus (strain bovine RF122 / ET3-1)

Class: Glycolipid metabolism

Member: UTP--glucose-1-phosphate uridylyltransferase, gene gtaB (SAB2374c), UniProt Q2YW63, EC 2.7.7.9
  alpha-D-glucose 1-phosphate + UTP + H(+) = UDP-alpha-D-glucose + diphosphate [RHEA:19889]
Member: Phosphoglucomutase, gene pgcA (SAB2371), UniProt Q2YW66, EC 5.4.2.2
  alpha-D-glucose 1-phosphate = alpha-D-glucose 6-phosphate [RHEA:23536]
  Cofactors: Mg(2+)
Member: Processive diacylglycerol beta-glucosyltransferase, gene ugtP (SAB0883c), UniProt Q2YWW6, EC 2.4.1.315
  a 1,2-diacyl-3-O-(beta-D-glucopyranosyl)-sn-glycerol + UDP-alpha-D-glucose = a 1,2-diacyl-3-O-(beta-D-Glc-(1->6)-beta-D-Glc)-sn-glycerol + UDP + H(+) [RHEA:39031]
  a 1,2-diacyl-sn-glycerol + UDP-alpha-D-glucose = a 1,2-diacyl-3-O-(beta-D-glucopyranosyl)-sn-glycerol + UDP + H(+) [RHEA:17285]
  Location: Cell membrane
  Function: Processive glucosyltransferase involved in the biosynthesis of both the bilayer- and non-bilayer-forming membrane glucolipids. Is able to successively transfer two glucosyl residues to diacylglycerol (DAG), thereby catalyzing the formation of beta-monoglucosyl-DAG (3-O-(beta-D-glucopyranosyl)-1,2-diacyl-sn-glycerol) and beta-diglucosyl-DAG (3-O-(beta-D-glucopyranosyl-beta-(1->6)-D-glucopyranosyl)-1,2-diacyl-sn-glycerol). Beta-diglucosyl-DAG is the predominant glycolipid found in Bacillales and is also used as a membrane anchor for lipoteichoic acid (LTA).
  Evidence for the pathway: by sequence model
